RHEA:10116: phosphogluconate dehydrogenase [NAD(P)(+)-dependent, decarboxylating]

Enzyme classification: EC 1.1.1.351, phosphogluconate dehydrogenase [NAD(P)(+)-dependent, decarboxylating]; EC 1.1.1.44, phosphogluconate dehydrogenase (NADP(+)-dependent, decarboxylating)
Equation: 6-phospho-D-gluconate + NADP(+) = D-ribulose 5-phosphate + CO2 + NADPH
Participants:
- 6-phospho-D-gluconate [6-phosphonatooxy-D-gluconate]: CHEBI:58759; formula C6H10O10P, charge -3; SMILES O=C([O-])[C@H](O)[C@@H](O)[C@H](O)[C@H](O)COP(=O)([O-])[O-]
- NADP(+) [NADP(3−)]: CHEBI:58349; formula C21H25N7O17P3, charge -3; SMILES NC(=O)c1ccc[n+]([C@@H]2O[C@H](COP(=O)([O-])OP(=O)([O-])OC[C@H]3O[C@@H](n4cnc5c(N)ncnc54)[C@H](OP(=O)([O-])[O-])[C@@H]3O)[C@@H](O)[C@H]2O)c1
- D-ribulose 5-phosphate [D-ribulose 5-phosphate(2−)]: CHEBI:58121; formula C5H9O8P, charge -2; SMILES O=C(CO)[C@H](O)[C@H](O)COP(=O)([O-])[O-]
- CO2 [carbon dioxide]: CHEBI:16526; formula CO2, charge 0; SMILES O=C=O
- NADPH [NADPH(4−)]: CHEBI:57783; formula C21H26N7O17P3, charge -4; SMILES NC(=O)C1=CN([C@@H]2O[C@H](COP(=O)([O-])OP(=O)([O-])OC[C@H]3O[C@@H](n4cnc5c(N)ncnc54)[C@H](OP(=O)([O-])[O-])[C@@H]3O)[C@@H](O)[C@H]2O)C=CC1
Reaction SMILES (left to right): O=C([O-])[C@H](O)[C@@H](O)[C@H](O)[C@H](O)COP(=O)([O-])[O-].NC(=O)C1=CC=C[N+]([C@@H]2O[C@H](COP(=O)([O-])OP(=O)([O-])OC[C@H]3O[C@@H](N4C=NC5=C4N=CN=C5N)[C@H](OP(=O)([O-])[O-])[C@@H]3O)[C@@H](O)[C@H]2O)=C1>>O=C(CO)[C@H](O)[C@H](O)COP(=O)([O-])[O-].O=C=O.NC(=O)C1=CN([C@@H]2O[C@H](COP(=O)([O-])OP(=O)([O-])OC[C@H]3O[C@@H](N4C=NC5=C4N=CN=C5N)[C@H](OP(=O)([O-])[O-])[C@@H]3O)[C@@H](O)[C@H]2O)C=CC1
Status: approved, chemically balanced.
Gene Ontology function: GO:0004616 phosphogluconate dehydrogenase (decarboxylating) activity
Cross-references: MetaCyc 6PGLUCONDEHYDROG-RXN; Reactome R-HSA-71299.5; EcoCyc RXN-9952; MetaCyc RXN-9952; KEGG R01528

Enzymes curated in Swiss-Prot (62 proteins, 57 organisms):
- Aggregatibacter actinomycetemcomitans (Actinobacillus actinomycetemcomitans) (Haemophilus actinomycetemcomitans): gnd, 6-phosphogluconate dehydrogenase, decarboxylating (P70718; experimental; PMID:9020051)
- Arabidopsis thaliana (Mouse-ear cress): PGD3, 6-phosphogluconate dehydrogenase, decarboxylating 3, chloroplastic (Q9FFR3; by similarity); PGD2, 6-phosphogluconate dehydrogenase, decarboxylating 2 (Q9FWA3; experimental; PMID:26941195); PGD1, 6-phosphogluconate dehydrogenase, decarboxylating 1, chloroplastic (Q9SH69; by similarity)
- Bacillus subtilis (strain 168): gndA, 6-phosphogluconate dehydrogenase, NADP(+)-dependent, decarboxylating (P80859; experimental; PMID:15231785)
- Escherichia coli (strain K12): gnd, 6-phosphogluconate dehydrogenase, decarboxylating (P00350; experimental; PMID:19686854)
- Homo sapiens (Human): PGD, 6-phosphogluconate dehydrogenase, decarboxylating (P52209; physiological direction left-to-right; experimental; PMID:23153533, PMID:3965621)
- Ovis aries (Sheep): PGD, 6-phosphogluconate dehydrogenase, decarboxylating (P00349; physiological direction left-to-right; experimental; PMID:3699023)
- Rattus norvegicus (Rat): Pgd, 6-phosphogluconate dehydrogenase, decarboxylating (P85968; physiological direction left-to-right; experimental; PMID:16284727)
- Saccharomyces cerevisiae (strain ATCC 204508 / S288c) (Baker's yeast): GND1, 6-phosphogluconate dehydrogenase, decarboxylating 1 (P38720; experimental; PMID:17570834); GND2, 6-phosphogluconate dehydrogenase, decarboxylating 2 (P53319)
- Spinacia oleracea (Spinach): pgdC, 6-phosphogluconate dehydrogenase, decarboxylating 1 (Q94KU1); pgdP, 6-phosphogluconate dehydrogenase, decarboxylating 2, chloroplastic (Q94KU2; physiological direction left-to-right; experimental; PMID:11322889)
- Aspergillus nidulans (strain FGSC A4 / ATCC 38163 / CBS 112.46 / NRRL 194 / M139) (Emericella nidulans): AN10233, 6-phosphogluconate dehydrogenase, decarboxylating (C8VP36)
- Bacillus licheniformis: gntZ, 6-phosphogluconate dehydrogenase, decarboxylating (P52207; by similarity)
- Buchnera aphidicola subsp. Acyrthosiphon pisum (strain APS) (Acyrthosiphon pisum symbiotic bacterium): gnd, 6-phosphogluconate dehydrogenase, decarboxylating (P57208; by similarity)
- Buchnera aphidicola subsp. Baizongia pistaciae (strain Bp): gnd, 6-phosphogluconate dehydrogenase, decarboxylating (Q89AX5; by similarity)
- Buchnera aphidicola subsp. Schizaphis graminum (strain Sg): gnd, 6-phosphogluconate dehydrogenase, decarboxylating (Q9ZHD9; by similarity)
- Caenorhabditis elegans: T25B9.9, 6-phosphogluconate dehydrogenase, decarboxylating (Q17761)
- Candida albicans (Yeast): DOR14, 6-phosphogluconate dehydrogenase, decarboxylating (O13287)
- Ceratitis capitata (Mediterranean fruit fly) (Tephritis capitata): Pgd, 6-phosphogluconate dehydrogenase, decarboxylating (P41570)
- Chlamydia muridarum (strain MoPn / Nigg): gnd, 6-phosphogluconate dehydrogenase, decarboxylating (Q9PKX7; by similarity)
- Chlamydia pneumoniae (Chlamydophila pneumoniae): gnd, 6-phosphogluconate dehydrogenase, decarboxylating (Q9Z8I3; by similarity)
- Chlamydia trachomatis serovar D (strain ATCC VR-885 / DSM 19411 / UW-3/Cx): gnd, 6-phosphogluconate dehydrogenase, decarboxylating (O84066; by similarity)
- Citrobacter amalonaticus: gnd, 6-phosphogluconate dehydrogenase, decarboxylating (P41581; by similarity)
- Citrobacter freundii: gnd, 6-phosphogluconate dehydrogenase, decarboxylating (P41583; by similarity)
- Citrobacter koseri (Citrobacter diversus): gnd, 6-phosphogluconate dehydrogenase, decarboxylating (P41582; by similarity)
- Cunninghamella elegans: 6-PGD, 6-phosphogluconate dehydrogenase, decarboxylating (O60037)
- Dictyostelium discoideum (Social amoeba): gnd, 6-phosphogluconate dehydrogenase, decarboxylating (Q8TA03)
- Drosophila melanogaster (Fruit fly): Pgd, 6-phosphogluconate dehydrogenase, decarboxylating (P41572)
- Drosophila simulans (Fruit fly): Pgd, 6-phosphogluconate dehydrogenase, decarboxylating (P41573)
- Escherichia coli: gnd, 6-phosphogluconate dehydrogenase, decarboxylating (P37754; by similarity)
- Haemophilus ducreyi (strain 35000HP / ATCC 700724): gnd, 6-phosphogluconate dehydrogenase, decarboxylating (Q7VMX4; by similarity)
- Haemophilus influenzae (strain ATCC 51907 / DSM 11121 / KW20 / Rd): gnd, 6-phosphogluconate dehydrogenase, decarboxylating (P43774; by similarity)
- Klebsiella planticola (Raoultella planticola): gnd, 6-phosphogluconate dehydrogenase, decarboxylating (P41575; by similarity)
- Klebsiella pneumoniae: gnd, 6-phosphogluconate dehydrogenase, decarboxylating (P41576; by similarity)
- Klebsiella terrigena (Raoultella terrigena): gnd, 6-phosphogluconate dehydrogenase, decarboxylating (P41577; by similarity)
- Lactococcus lactis subsp. cremoris (strain MG1363): gnd, 6-phosphogluconate dehydrogenase, decarboxylating (P96789; by similarity)
- Lactococcus lactis subsp. lactis (strain IL1403) (Streptococcus lactis): gnd, 6-phosphogluconate dehydrogenase, decarboxylating (Q9CHU6; by similarity)
- Mus musculus (Mouse): Pgd, 6-phosphogluconate dehydrogenase, decarboxylating (Q9DCD0; physiological direction left-to-right; by similarity)
- Oryza sativa subsp. japonica (Rice): G6PGH2, 6-phosphogluconate dehydrogenase, decarboxylating 2, chloroplastic (Q2R480); G6PGH1, 6-phosphogluconate dehydrogenase, decarboxylating 1 (Q9LI00)
- Pseudescherichia vulneris (Escherichia vulneris): gnd, 6-phosphogluconate dehydrogenase, decarboxylating (P41574; by similarity)
- Salmonella typhimurium (strain LT2 / SGSC1412 / ATCC 700720): gnd, 6-phosphogluconate dehydrogenase, decarboxylating (P14062; by similarity)
- Schizosaccharomyces pombe (strain 972 / ATCC 24843) (Fission yeast): SPBC660.16, 6-phosphogluconate dehydrogenase, decarboxylating (P78812)
- Shigella boydii: gnd, 6-phosphogluconate dehydrogenase, decarboxylating (P41578; by similarity)
- Shigella dysenteriae: gnd, 6-phosphogluconate dehydrogenase, decarboxylating (P41579; by similarity)
- Shigella flexneri: gnd, 6-phosphogluconate dehydrogenase, decarboxylating (P37756; by similarity)
- Shigella sonnei: gnd, 6-phosphogluconate dehydrogenase, decarboxylating (P41580; by similarity)
- Staphylococcus aureus (strain COL): gnd, 6-phosphogluconate dehydrogenase, decarboxylating (Q5HFR2; by similarity)
- Staphylococcus aureus (strain MRSA252): gnd, 6-phosphogluconate dehydrogenase, decarboxylating (Q6GGI7; by similarity)
- Staphylococcus aureus (strain MSSA476): gnd, 6-phosphogluconate dehydrogenase, decarboxylating (Q6G954; by similarity)
- Staphylococcus aureus (strain MW2): gnd, 6-phosphogluconate dehydrogenase, decarboxylating (P63335; by similarity)
- Staphylococcus aureus (strain Mu50 / ATCC 700699): gnd, 6-phosphogluconate dehydrogenase, decarboxylating (Q931R3; by similarity)
- Staphylococcus aureus (strain N315): gnd, 6-phosphogluconate dehydrogenase, decarboxylating (P63334; by similarity)
- Staphylococcus epidermidis (strain ATCC 12228 / FDA PCI 1200): gnd, 6-phosphogluconate dehydrogenase, decarboxylating (Q8CP47; by similarity)
- Staphylococcus epidermidis (strain ATCC 35984 / DSM 28319 / BCRC 17069 / CCUG 31568 / BM 3577 / RP62A): gnd, 6-phosphogluconate dehydrogenase, decarboxylating (Q5HP42; by similarity)
- Sus scrofa (Pig): PGD, 6-phosphogluconate dehydrogenase, decarboxylating (P14332; physiological direction left-to-right; by similarity)
- Synechococcus elongatus (strain ATCC 33912 / PCC 7942 / FACHB-805) (Anacystis nidulans R2): gnd, 6-phosphogluconate dehydrogenase, decarboxylating (P21577; by similarity)
- Synechocystis sp. (strain ATCC 27184 / PCC 6803 / Kazusa): gnd, 6-phosphogluconate dehydrogenase, decarboxylating (P52208; by similarity)
- Treponema pallidum (strain DSM 117211 / Nichols): gnd, 6-phosphogluconate dehydrogenase, decarboxylating (O83351)
- Trypanosoma brucei brucei: GND, 6-phosphogluconate dehydrogenase, decarboxylating (P31072)

Literature: PMID:15231785, PMID:7350909, PMID:9020051, PMID:19686854, PMID:6402366, PMID:2783298, PMID:17570834, PMID:8579362
